EC 2.3.1.15, glycerol-3-phosphate O-acyltransferase (SABIO-RK enzyme)
Other names: acyl-CoA:sn-glycerol-3-phosphate 1-O-acyltransferase; alpha-glycerophosphate acyltransferase; 3-glycerophosphate acyltransferase; ACP:sn-glycerol-3-phosphate acyltransferase; glycerol 3-phosphate acyltransferase; glycerol phosphate acyltransferase; glycerol phosphate transacylase; glycerophosphate acyltransferase; glycerophosphate transacylase; sn-glycerol 3-phosphate acyltransferase; sn-glycerol-3-phosphate acyltransferase
Class: Transferases > Acyltransferases > Acyltransferases

Reactions measured:
- sn-Glycerol 3-phosphate + Acyl-CoA <-> Coenzyme A + 1-Acyl-sn-glycerol 3-phosphate
- sn-Glycerol 3-phosphate + 2,3-Dehydroacyl-CoA <-> Coenzyme A + 1-Acyl-sn-glycerol 3-phosphate
- sn-Glycerol 3-phosphate + Palmitoyl-CoA <-> Coenzyme A + 1-Palmitoylglycerol 3-phosphate
- sn-Glycerol 3-phosphate + Hexadecanoyl-[acp] <-> Holo-[acyl-carrier protein] + 1-Palmitoylglycerol 3-phosphate
- sn-Glycerol 3-phosphate + Oleoyl-[acyl-carrier protein] <-> Holo-[acyl-carrier protein] + 1-Oleoylglycerol 3-phosphate
- sn-Glycerol 3-phosphate + Myristoyl-CoA <-> Coenzyme A + 1-Myristoylglycerol 3-phosphate
- sn-Glycerol 3-phosphate + Stearoyl-CoA <-> Coenzyme A + 1-Stearoylglycerol 3-phosphate
- sn-Glycerol 3-phosphate + Oleoyl-CoA <-> Coenzyme A + 1-Oleoylglycerol 3-phosphate